Pathway figure: Resolvin D4 stereoassignment and its novel actions in host protection and bacterial clearance
Paper: Resolvin D4 stereoassignment and its novel actions in host protection and bacterial clearance. Jeremy W. Winkler, et al. Sci Rep. 2016;6:18972. PMC4705531, Figure 1

Caption: RvD4 is formed via a proposed 4,5-epoxide intermediate in a stereo-controlled manner confirmed by matching with synthetic compound. Enzymatic hydrolysis at the C-5 position to open the epoxide produces the 4S,5R hydroxy-containing RvD3, or enzymatic attack at the C-11 position affords the 4S,11R hydroxy-containing RvD4.
